Relations of Homo sapiens AP4M1 in Comparative Toxicogenomics Database, through Pathway Commons

AP4M1 is affected by Aflatoxin B2 alpha [PMID 30157460]; acrylamide [PMID 28959563, 32763439]; aflatoxin B1 [PMID 30157460]; benzo[a]pyrene [PMID 32234424]; bisphenol F [PMID 31601247]; copper(II) sulfate [PMID 19549813]; diazinon [PMID 22964155]; fulvestrant [PMID 31601247]; naphthoquinone [PMID 23811387]; testosterone [PMID 33359661]; valproic acid [PMID 25979313, 29154799].